L10_leader regulon
Aggregatibacter aphrophilus NJ8700, RegPrecise 3

Biological process: Ribosome biogenesis
Regulator family: RF00557
Regulog: L10_leader - Pasteurellales
Regulator type: RNA regulatory element
Size: 2 genes in 1 operons
Method: comparative genomics reconstruction; positions are relative to the first gene's start codon

Regulated operons:
Operon rplJ-rplL
  Element: TGACCTCATTCAAGC... at -173 (score 20.9)
  rplJ (NT05HA_1815): LSU ribosomal protein L10p (P0)
  rplL (NT05HA_1814): LSU ribosomal protein L7/L12 (P1/P2)
